Organism: Homo sapiens

Regulation collected from pathway and interaction resources:
- Binding partners, no direction known: PPFIA1 [HPRD, Lit-BM-17; PMID 12923177]; PPFIA2 [HPRD, Lit-BM-17; PMID 12923177]; PPFIA3 [HPRD, Lit-BM-17; PMID 12923177]; PPFIA4 [HPRD, Lit-BM-17; PMID 12923177]; RIMS1 [BioGRID, HINT, HPRD; PMID 14734538, 12163476, 37207277]

Intercellular roles and location: intracellular

Target: ERC2
Identifier: O15083
Protein name: ERC protein 2